Pathway figure: Solute carriers (SLCs) associated with PDAC cell proliferation, angiogenesis, invasion, and metastasis
Paper: Emerging roles of the solute carrier family in pancreatic cancer. Zijian Wu, et al. Clin Transl Med. 2021 Mar;11(3):e356. PMC7989705, F2
Automatic matches of the figure's words to Homo sapiens gene names (unchecked): SLC6A14, SLC3A2, SLC39A4, SLC7A11, STAT3, IL6, MTOR, TP53INP1, LATS2, CD44

Caption: Solute carriers (SLCs) associated with PDAC cell proliferation, angiogenesis, invasion, and metastasis. (A) Glutamine is transported into tumor cells by SLC1A5 and can be used as an efflux substrate by the SLC7A5/SLC3A2 complex to mediate the uptake of essential amino acids (EAAs), finally activating the mTOR pathway to promote cell proliferation and angiogenesis., , Overexpression of c‐Myc induces the expression of SLC7A5, which further activates mTOR signaling. (B) The SLC7A11/SLC3A2 complex (system Xc−) regulates the uptake of cystine against the efflux of L‐glutamate, which further activates the PI3K/Akt signaling pathway to promote cell proliferation. The proliferation of tumor cells is also inhibited by miR‐139‐5p expression via the PI3K/AKT signaling pathway. (C) Overexpression of SLC39A4 upregulates the transcription of IL‐6 through CREB, which activates STAT3 to increase cell proliferation and tumor progression. SLC39A4 induces the transcription of miR‐373, which inhibits the transcription of TP53INP1, LATS2, and CD44 to promote tumor growth. (D) Inhibition of SLC6A14 decreases tumor cell proliferation by suppressing the mTOR pathway
